Protein N6-(lipoyl)lysine (cpd14954) in ModelSEED biochemistry

formula C8H14NORS2, charge 0, mass 205.0; SMILES *NC(=O)CCCCC1CCSS1

KEGG C16237

Formed in:
- 2 S-Adenosyl-L-methionine + 2 H2S + Protein N6-(octanoyl)lysine <=> 2 L-Methionine + 2 H+ + 2 5'-Deoxyadenosine + Protein N6-(lipoyl)lysine (rxn07581, EC 2.8.1.8)
- Lipoyl-ACP + Apoprotein <=> H+ + ACP + Protein N6-(lipoyl)lysine (rxn07583, EC 2.3.1.181)
- Lipoyl-AMP + Apoprotein <=> AMP + 2 H+ + Protein N6-(lipoyl)lysine (rxn07585, EC 2.7.7.63)
- NAD + Protein N6-(dihydrolipoyl)lysine <=> NADH + H+ + Protein N6-(lipoyl)lysine (rxn12189, EC 1.8.1.4)
- 2 S-Adenosyl-L-methionine + 2 S + Protein N6-(octanoyl)lysine <=> 2 L-Methionine + 2 5'-Deoxyadenosine + Protein N6-(lipoyl)lysine (rxn14033, EC 2.8.1.8)
- S-Adenosyl-L-methionine + 2 S + Protein N6-(octanoyl)lysine <=> L-Methionine + H+ + 5'-Deoxyadenosine + Protein N6-(lipoyl)lysine (rxn31528)
- 2 S-Adenosyl-L-methionine + Protein N6-(octanoyl)lysine + 2 S-donor <=> 2 L-Methionine + 2 5'-Deoxyadenosine + Protein N6-(lipoyl)lysine (rxn39856)